Ceramide phosphomannosylinositol (t20:0)
========================================

SwissLipids class SLM:000509167.
Synonyms: a mannosylinositol phospho-N-acyl-4R-hydroxyeicosasphinganine | Man-1-2-Ins-1-P-Cer(t20:0)(1-) | mannosylinositol C20 phosphophytoceramide(1-) | MIPC(t20:0)(1-)
Parent class: Ceramide phosphomannosylinositol
Formula: C33H62NO17PR
SMILES: C(CCCCC[C@H]([C@H]([C@H](COP(=O)(O[C@H]1[C@@H]([C@H]([C@@H]([C@H]([C@H]1O)O)O)O)OC2[C@H]([C@H]([C@@H]([C@H](O2)CO)O)O)O)[O-])NC(=O)*)O)O)CCCCCCCCCC
ChEBI: CHEBI:138892
Lipid structures in the class: 21